MNXR109937: polypeptide N-acetylgalactosaminyltransferase

Reaction: UDP + N-Acetyl-alpha-D-galactosaminyl-polypeptide = [Protein]-L-serine + UDP-N-acetyl-D-galactosamine
Not balanced or not checked.
Compounds:
- UDP (MNXM1102130; keggG:G10619)
- N-Acetyl-alpha-D-galactosaminyl-polypeptide (MNXM7559; keggC:C04387), C8H14NO6*, charge 0, SMILES [*]O[C@H]1O[C@H](CO)[C@H](O)[C@H](O)[C@H]1NC(C)=O
- [Protein]-L-serine (MNXM728740; keggC:C02189), C4H6N2O3*2, charge 0, SMILES [*]NC(=O)[C@H](CO)NC([*])=O
- UDP-N-acetyl-D-galactosamine (MNXM730213; keggG:G10611)
EC numbers: 2.4.1.41 (polypeptide N-acetylgalactosaminyltransferase)

The same reaction in each source database:
- KEGG R05907: UDP-N-acetyl-D-galactosamine + [Protein]-L-serine <=> UDP + Tn antigen
